Organism: Escherichia coli K-12 MG1655
Location: Cell inner membrane; Multi-pass membrane protein
General function: Involved in ATP binding

Gene Ontology
Component: cell part; membrane
Function: active transmembrane transporter activity; adenyl nucleotide binding; adenyl ribonucleotide binding; ATP binding; ATPase activity, coupled to transmembrane movement of substances; binding; nucleoside binding; P-P-bond-hydrolysis-driven transmembrane transporter activity; primary active transmembrane transporter activity; purine nucleoside binding; transmembrane transporter activity; transporter activity
Process: establishment of localization; transport

References
PMID 9278503, PMID 15919996, PMID 8202364, PMID 16738553

Protein: Inner membrane transport permease yadH (yadH, b0128, UniProt P0AFN6)